α-linolenate biosynthesis I (plants and red algae)

Source: MetaCyc pathway diagram

Processes:
1. O2 + 2 a ferrocytochrome b5 + a [glycerolipid]-linoleate + 2 H+ => 2 H2O + a [glycerolipid]-α-linolenate + 2 a ferricytochrome b5
   catalysed by: acyl-lipid ω-3 desaturase (endoplasmic reticulum)
2. O2 + a [glycerolipid]-linoleate + 2 H+ + 2 a reduced ferredoxin [iron-sulfur] cluster => a [glycerolipid]-α-linolenate + 2 H2O + 2 an oxidized ferredoxin [iron-sulfur] cluster
   catalysed by: FAD7; FAD8

Identifier: PWY-5997
